GINsim logical model, repository albertoHdzE/CausalBool: PI3K_cell_cycle_apoptosis (part 1 of 3)

Cell cycle control model published by Sizek et al (2019) [1].
This Boolean model encompasses 87 components representing different molecular species and cellular processes involved in the regulation of cell proliferation versus apoptosis for a generic human cell. The authors conceived this complex model as an association of different functional modules:
- Growth Signalling module (green nodes): incorportates growth signalling pathways driving cell cycle commitment, responsible for modeling the dynamics of PI3K, AKT1, MAPK and mTORC.
- Restriction Switch (blue nodes): responsible for commitment to DNA synthesis.
- Origin Licensing switch (yellow nodes): responsible for licensing and firing of replication origins.
- Phase Switch (pink nodes): responsible for modeling cell cycle progression (G2 -> M -> G1). The switch was expanded to incorporate for the role of Polo like kinase 1 (Plk1) during mitosis.
- Apoptosis Switch (red nodes): responsible for modeling cell survival versus apoptosis.
- Cellular processes (orange nodes): helps to identify the phenotypic state and include some regulatory mechanisms.
The resulting model reproduces hyperactive PI3K-driven cytokinesis failure and genome duplication and predicts the molecular drivers responsible for these failures by linking hyperactive PI3K to mis-regulation of Polo-like kinase 1 (Plk1) expression late in G2.


Species
- GF: levels 0-1. Logical rule and regulatory inputs: The GF node represents an extracellular environment with low levels of growth factors capable of sustaining survival signaling. The node is ON in high growth factor as well. It is self-sustaining in the absence of in silico perturbation.
- RTK: levels 0-1. Logical rule: The ON state of the RTK node in our model represents basal growth receptor activation (required to keep a normal cell alive). Thus it requires the absence of CAD and at least low growth levels of growth factors in the extracellular environment [1].  Regulatory inputs: Caspase-activated DNAase (CAD) inhibition of receptor tyrosine kinases ensures that apoptotic cells no longer maintain even basal levels of growth signaling. The ON state of the RTK node in our model represents basal growth receptor activation by low / medium growth factor availability, encoded by the GF node (requi
- Grb2: levels 0-1. Logical rule: Grb2 is ON when the RTK is activated by high levels of extracellular growth factors (capable of driving proliferation).  Regulatory inputs: The SH2 domain of Grb2 binds to a phosphotyrosine residue in the activated RTK, where it functions as an adaptor protein [1]. The ON state of Grb2 node in our model encode the change from basal (or absent) Grb2 activity at weakly stimulated RTKs to the level of recruitment seen in high growth factor environments, capable of mediating Ras activation.
- Ras: levels 0-1. Logical rule: Ras activation requires the GEF activity of SOS and the RTK-linked (active) adaptor protein Grb2 [1].  Regulaory inputs: RTK-bound Grb2 is required to recruits SOS, the GEF responsible for converting inactive Ras to its GTP-bound active form [1]. SOS is a GEF that is recruited to activate Ras near ligand- bound, active RTKs [1].
- RAF: levels 0-1. Logical rule: Raf is active in response to Ras activity in the absence of Caspase 3. As active Raf-1 is continuously dephosphorylated and bound by 14-3-3 which translocates it to the cytoplasm from the plasma membrane (not modeled explicitly), ongoing Ras activity is necessary to keep it ON [1].  Regulatory inputs: Raf-1 is cleaved and inhibited by Caspase 3 [2]. Active Ras phosphorylates Raf, enhancing its kinase activity [1].
- mTORC2: levels 0-1. Logical rule: It is assumed that mTORC2 is active in quiescent cells with basal levels of PI3K activity leading to basal PIP3 generation. Alternatively, the absence of high growth factor- stimulated mTORC1 and S6K1 can also increase mTORC2 activity.  Regulatory inputs: PtdIns(3,4,5)P3 (PIP3), interacts with the mTORC2 component Sin1 to release its inhibition on the mTOR kinase domain. Thus, PIP3 is necessary for mTORC2 activation [1]. Rictor, a component of the mTORC2 complex, undergoes S6K1-mediated phosphorylation at T1135, dampening mTORC2-dependent phosphorylation of Akt [2].
- PI3K: levels 0-1. Logical rule: In our model, basal PI3K activity can be maintained by active RTKs or active Ras, while high PI3K activity requires both (see below).  Regulatory inputs: Ras binds the catalytic subunit of PI3K and Ras knockdown / over expression decreases /increases the PI3K-dependent generation of PIP3 [1,2]. Active RTKs recruit PI3K to the signaling complex they nucleate, where PI3K catalyzes the production of PtdIns(3,4,5)P3 (PIP3) [3].
- PIP3: levels 0-1. Logical rule: PIP3 is ON as a result of basal or high PI3K activity.  Regulatory inputs: Active PI3K recruited to the membrane catalyzes the production of membrane-bound PtdIns(3,4,5)P3 (PIP3) from PtdIns(4,5)P2 (PIP2) [1]. Active PI3K recruited to the membrane catalyzes the production of membrane-bound PtdIns(3,4,5)P3 (PIP3) from PtdIns(4,5)P2 (PIP2) [1].
- PDK1: levels 0-1. Logical rule: PDK1 enzyme activation requires active (at least basal) PI3K and PIP3 [1].  Regulatory inputs: The PDK1 kinase is recruited to the plasma membrane by PIP3 at the sites of active PI3K activity [1]. The PDK1 kinase is recruited to the plasma membrane by PIP3 at the sites of active PI3K activity [1].
- AKT_B: levels 0-1. Logical rule: Basal AKT1 activity in our model requires the absence of Caspase 3, the availability of at least basal levels of PIP3, and phosphorylation by PDK1 or mTORC2. In contrast, full mitogen-stimulated AKT1 activation requires phosphorylation by both (see AKT_H) [1].  Regulatory inputs: AKT1 is cleaved and inhibited by Caspase 3 [2]. PIP3 recruits AKT to the plasma membrane and PIP3 binding changes the conformation of AKT such that it becomes accessible for T308 phosphorylation by PDK1 [9]. Membrane-recruited PDK1 phosphorylates AKT at T308, a critical step in its activation [1]. Maxima
- p110_H: levels 0-1. Logical rule: In order to capture the cyclic dynamics of p110 protein expression, it is assumed that high p110 protein levels can be induced by FoxO3 in the absence of the growth factor-activated NeddL4 ubiquitin ligase. Once present, high p110 can be maintained by FoxO3 transcription, or the absence of activated NeddL4.  Regulatory inputs: FoxO3 is a direct inducer p110α (PIK3CA), the catalytic subunit of PI3K [1]. p110α (PIK3CA) is polyubiquitinated by the E3 ligase NEDD4L, leading to its proteasomal degradation. Both free p110 and the regulatory subunit-bound protein is subject to ubiquitin
- PI3K_H: levels 0-1. Logical rule: Full, peak-level activation of PI3K requires high levels of p110 protein, basal PI3K activation, active RTKs, and active Ras.  As the ON-state of Ras represents strong Ras activation in the presence of proliferation-inducing (high) growth factors, PI3K_H activation can only occur in these conditions.  Regulatory inputs: High levels of PI3K activity in response to strong growth factor stimulation only occur in cells that express high levels of p110 protein [1]. It is assumed that high PI3K activation is contingent on the ON state of the basal PI3K node. High levels of PI3K activat
- AKT_H: levels 0-1. Logical rule: In contact to basal AKT, high AKT activity in our model requires basal AKT (AKT_B), the ongoing presence of high p110 protein levels along with active PI3K_H, and PIP3. In addition this maximal AKT activation requires phosphorylation by both PDK1 and mTORC2, as well as active Ras [1].  Regulatory inputs: In our model, high AKT activation is contingent on the ON-state of basal AKT (AKT_B). Ongoing high p110 availability and PI3K_H activity are required to induce maximal activation of AKT_H [1]. Ongoing high p110 availability and PI3K_H activity are required to induce maximal activ
- FoxO3: levels 0-1. Logical rule: In order to account for all the influences on FoxO3 activity,  the following logic was used. In the absence of basal or high AKT as well as ERK, FoxO3 remains active. In addition, FoxO3 can overcame peak (AKT_H) activation only if no other inhibitor is present and AKT_B is OFF (indicating that AKT levels are falling). Finally, the joint activity of ERK and Plk1 can also block FoxO3.  Regulatory inputs: AKT mediates the translation of FoxO3 our of the nucleus through direct phosphorylation of three conserved residues. These events create a recognition site for 14-3-3 family protei
- PLCgamma: levels 0-1. Logical rule: Peak activation of PLCγ requires active an RTK receptor node bound by active Grb2, as well as high PI3K activity (including high p110 availability and the presence of PIP3).  Regulatory inputs: The SH2 domains of PLCγ binds to active RTKs at tyrosine autophosphorylation sites, leading to tyrosine phosphorylation of PLCγ and stimulation its enzymatic activity [1,2]. RTK tyrosine autophosphorylation induces PLCγ binding to the Grb2 adaptor protein and likely aids the translocation of PLCγ to the plasma membrane [3]. Membrane targeting of PLCγ to the sight of growth receptor stimula
- NeddL4: levels 0-1. Logical rule: Activation of NeddL4 requires both Ca2+ and IP3 binding [1].  Regulatory inputs: In order to transition to its active form, the E3 ubiquitin ligase NeddL4 binds Ca2+ and inositol 1,4,5-trisphosphate (IP3) [1]. In order to transition to its active form, the E3 ubiquitin ligase NeddL4 binds Ca2+ and inositol 1,4,5-trisphosphate (IP3) [1].
- FoxO1: levels 0-1. Logical rule: FoxO1 is transcriptionally active in the absence of peak AKT activation and Plk1 activity.  Regulatory inputs: AKT mediates the translation of FoxO1 our of the nucleus through direct phosphorylation of three conserved residues. These events create a recognition site for 14-3-3 family proteins, which export and sequester FoxO1 in the cytosol [1]. PLK1 interacts with and phosphorylates FOXO1, mainly at the G 2/M phase of the cell cycle. PLK1-mediated phosphorylation leads to the impairment of FOXO1's transcriptional activity in an Akt-independent manner. By immunofluorescence stain
- p21_mRNA: levels 0-1. Logical rule: It is assumed that both FoxOs are required to induce p21Cip1 if Myc is active, and one of the two if Myc is OFF. This is based on data showing that both FoxO3 and FoxO1 bind and induce the p21Cip1 promoter and that loss of Myc repression alone is not sufficient to induce p21Cip1 [1].  Regulatory inputs: p21Cip1 is a direct transcriptional target of FoxO1 [1]. p21Cip1 is a direct transcriptional target of FoxO3 [1]. Myc is a direct transcriptional repressor of the p21Cip1 promoter (it is recruited by the DNA-binding Miz-1) [2,3].
- TSC2: levels 0-1. Logical rule: Blocking TSC2 requires ongoing mitogen stimulation through AKT and/or ERK. It is assumed that TSC2 inhibition requires high (peak) AKT activity, supported by either ERK or basal AKT (assuring that complete loss of AKT activity is not impending) [1].  Regulatory inputs: TSC2 is phosphorylated by AKT1, inhibiting it by dissociating TSC2 from lysosomal membranes [2], where it stimulates GTP hydrolysis of the small GTPase Rheb, this inactivating it [1]. TSC2 is phosphorylated by AKT1, inhibiting it by dissociating TSC2 from lysosomal membranes [27], where it stimulates GTP hydrolysis
- PRAS40: levels 0-1. Logical rule: PRAS40 is inhibited by peak AKT activity aided by either basal AKT (meaning AKT_H is on its way down), or ongoing mTORC1 activation. Both Akt and mTORC1 phosphorylate PRAS40, leading to its dissociation from mTORC1 [1].  Regulatory inputs: PRAS40 is an inhibitory component of the mTORC1 complex. It is phosphorylated by AKT, triggering its dissociation from mTORC1 and loss of mTORC1 inhibition [2]. PRAS40 is phosphorylated by AKT, triggering its dissociation from mTORC1 [2]. PRAS40 is a substrate of the mTORC1 kinase; its phosphorylation aids its dissociation from mTORC1 and its s
- Rheb: levels 0-1. Logical rule: PKC (and DAG)-dependent activation of mTORC1 recruits mTORC1 to the site of Rheb activity (to prenuclear lysosomes), while AKT and ERK-mediated TSC2 inhibition guarantees that Rheb remains potent [1-3].  Regulatory inputs: TSC2, a key component of the heterotrimeric TSC complex, is a GTPase activating protein (GAP) that induces ATP hydrolysis and deactivation of the small GTPase Rheb [1]. The second messenger DAG activates both classical and novel PKCs. One of its targets, PKCη, is responsible for the translocation and accumulation of mTORC1 to perinuclear lysosomes, where the ma
- mTORC1: levels 0-1. Logical rule: mTORC1 is activated by mitogenic signals via Rheb in the absence of PRAS40. Independently of this, E2F1 can promote mTORC1 activity. Finally, the mitotic Cyclin B and its Cdk1 kinase can also activate mTORC1, aided by GSK3.  Regulatory inputs: Raptor, a key component of the mTORC1 complex, is cleaved and inhibited by Caspase 3 [1]. The Rheb small GTPase binds mTORC1 directly and activates the complex [2]. PRAS40 is an inhibitory component of the mTORC1 complex, removed by phosphorylation by AKT or mTORC1 itself [3]. E2F1 induces mTORC1 activity by inducing mTORC1 translocation to
- S6K: levels 0-1. Logical rule: S6K is activated by mTORC1 in the absence of Caspase 3.  Regulatory inputs: S6K is cleaved and inhibited by Caspase 3 [1]. mTORC1 phosphorylates and activates 40S ribosomal S6 kinases (S6Ks) [2].
- eIF4E: levels 0-1. Logical rule: eIF4E is activated by mTORC1-mediated repression in the absence of Caspase 3.  Regulatory inputs: eIF4E is cleaved and inhibited by Caspase 3 [1]. mTORC1 phosphorylates 4EBP, triggering its dissociation from eIF4F, and thus promoting translation initiation [2].
- GSK3: levels 0-1. Logical rule: GSK3 activity can be completely blocked by peak AKT activation (AKT_H), or by the joint action of S6K and ERK.  Regulatory inputs: AKT blocks GSK3 kinase activity via an inhibitory phosphorylation on the amino terminus, which blocks the substrate accessibility of GSK3 [1]. ERK binds and phosphorylates GSK3β at Thr-43, which primes it for subsequent phosphorylation by the ERK target p90RSK at Ser-9, which inactivates GSK3β [2]. GSK3 is a direct phosphorylation target of S6K1, resulting in its inhibition [3].
- p21: levels 0-1. Logical rule: The p21 node corresponds to nuclear p21 in cells with relatively high basal p21 activity. p21 activity and or localization can be lowered by loss of FoxO mediated transcription (see p21_mRNA node) and via feedback from Cyclin E / Cdk2 [1].  Regulatory inputs: p21 protein activity requires the presence of p21 transcription and mRNA. Caspase 3 cleaves and deactivates p21Cip1 [2]. p21 and Cyclin E / Cdk2 form a positive (double-negative) feedback loop in which Cyclin E / Cdk2 activates the SCF/Skp2 complex responsible for the degradation of Cyclin E / Cdk2- bound, phosphorylated p21
- pRB: levels 0-1. Logical rule: pRB is active in the absence of Caspase 3, CyclinD1 and CyclinA. In addition, pRB maintains its activity when active p27Kip1 counteracts the effects of CyclinE [1].  Regulatory inputs: Caspase 3 cleaves RB, generating fragments that do not associate with E2F, rendering RB inactive [2]. Cyclin D1 / Cdk4,6 complexes bind and phosphorylate RB, inhibiting its activity [3,4]. Cyclin A / Cdk2 complexes phosphorylate and deactivate RB [5]. Active p27Kip1 can counteract the inhibitory effects of active CyclinE/Cdk2 complexes [1]. Cyclin E / Cdk2 complexes bind and phosphorylate RB, inhib
- p27Kip1: levels 0-1. Logical rule: Active p27Kip1 is cleaved by Caspase 3 and inhibited (sequestered) by Cyclin D1/Cdk4,6 [1] or Cyclin B / Cdk1 [2]. In addition, maintenance of p27Kip1 requires one or both FoxO factors when sequestered by Cyclin E / Cdk2 (one FoxO factor) or Cyclin A / Cdk2 (both FoxO factors), but it cannot keep pace with the simultaneous activity of Cyclin E / Cdk2 and Cyclin A / Cdk2 [3].  Regulatory inputs: Caspase 3 cleaves p27Kip1 [4]; the cleaved fragments can no longer associate with Cdk2 / Cyclin complexes [5]. Active Cyclin D1 / Cdk4,6 complexes competitively bind to p27Kip1 and progres
- Myc: levels 0-1. Logical rule: Myc activity is turned on by stabilization of the protein via ERK phosphorylation, aided by either an increase in translation initiated by eIF4E or loss of degradation-promoting phosphorylation by GSK3 [1].  Regulatory rules: Alternatively, increased transcription by E2F1 can also promote Myc accumulation in the absence of active pRB [2], provided that the protein is stabilized by ERK, eIF4E, or the absence of GSK3. Ser-62 phosphorylation by ERK increases its half life, leading to Myc accumulation [1,3]. Thr-58 phosphorylation by GSK-3 promotes Myc degradation [1,4] Increased tra
- CyclinD1: levels 0-1. Logical rule: Ongoing DNA synthesis keeps the CHK1 kinase active, which inhibits CyclinD1. The precise regulatory logic of Cyclin D1 as a function of transcriptional control by Myc and E2F, combined with the regulation of its protein stability / activity by GSK3/ basal p21 is not known. It is assumde that in the absence of p21 (once p21 levels drop due to growth factor signals and/or Cdk2 activation), Cyclin D1 can be activated by either Myc or E2F1 in the absence of GSK3. In the presence of GSK3, it is assumde that Cyclin D1 can be induced by the combined action of both Myc and E2F1 [1], but
- E2F1: levels 0-1. Logical rule: In the absence of both CyclinA and pRB, E2F1 transcription can be induced by Myc or maintained by active E2F1. CAD deactivates E2F1 as it destroys the cell’s DNA.  Rgulatory inputs: The link from Caspase-activated DNAase (CAD) to E2F1 ensures that apoptotic cells settle into an E2F1-negative attractor regardless of their initial state. The rationale for this is that E2F1 cannot maintain its activity if DNA is fragmented. The phosphorylation of the E2F1-binding DP-1 protein by Cyclin A, which binds directly to E2F1 (as well as E2F-2,3) down-regulates E2F1 transcriptional activity
- CyclinE: levels 0-1. In our model, the ON state of Cyclin E represents active Cyclin E / Cdk2 complexes. Thus, its full activation requires transcription via E2F1 not blocked by active pRB, binding to Cdc6 and pre-RC complexes, and the absence of its inhibitors p27Kip1, CHK1 and Caspase 3.  E2F1 is a potent transcriptional activator of Cyclin E [1].  Chromatin association and full activation of Cyclin E / Cdk2 requires Cdc6 [2].  At the G1/S transition, Cyclin E is loaded onto chromatin by pre-RC complexes (Cdc6 and Cdt1 binding), where it is required for MCM2 loading, origin firing and the start of DNA synthesis
- ORC: levels 0-1. Logical rule: Active (unphosphorylated and not geminin-bound) Cdt1 bound to the Pre-RC is necessary for the maintenance of licensed origins [1].  Regulatory inputs: Expression of the ORC1 gene is regulated by E2F1 [2]. Licensed but not yet fired replication complexes (Pre-RCs containing ORC, Cdc6, Cdt1 and inactive MCMs) remain stable at sites of replication origin until fired by the activation of the MCM helicase [1]. Availability of stable (unphosphorylated) Cdc6 in the Pre-RC is necessary for the maintenance of licensed origins [1]. Active (unphosphorylated and not geminin-bound) Cdt1 bound
- Cdc6: levels 0-1. Logical rule: The Cdc6 node represents nuclear, chromatin-bound Cdc6. Thus, the node is only active during the assembly of pre-replication complexes, or their ongoing presence during DNA replication. Cdc6 is ON in the absence of Caspase 3 or CyclinA / Cdk2 phosphorylation of Cdc6 in all origins required for the completion of DNA replication (thus, its inhibition by Cyclin A also requires 4N_DNA). In addition, active Cdc6 requires either transcription by E2F1 and recruitment by origin-bound ORC proteins in the absence of mitotic Plk1 or maintenance of Pre-RCs by the presence of all of its compo
- Cdt1: levels 0-1. Logical rule: Replication-origin bound Cdt1 requires the absence of geminin, the presence of origin- bound ORC and Cdc6, and the absence of sustained Cdk2 activity responsible for the firing of all origins during DNA synthesis (modeled as simultaneous Cyclin E, Cyclin A and Cdc25A activity). Bound into a licensed pre-replication complex (Pre-RC), Cdt1 remains stable as long as it is transcribed by E2F1 or Myc (this guarantees that Pre-RC complexes cannot persist indefinitely in the absence of de novo transcription). Alternatively, it can be turned on by E2F1, aided by Myc or the absence of RB,
- Pre_RC: levels 0-1. Logical rule: Pre-RC complexes assemble when ORC, Cdc6, and Cdt1 are all bound to sites of replication origin along the DNA. The node denoting their licensing turns OFF at the moment of transition from ongoing Replication to 4N_DNA (it is blocked in the one time-point when both of these nodes are ON).  Regulatory inputs: Pre-RC complexes assemble when ORC, Cdc6 and Cdt1 are all bound to sites of replication origin along the DNA [1]. Pre-RC complexes assemble when ORC, Cdc6 and Cdt1 are all bound to sites of replication origin along the DNA [1]. Pre-RC complexes assemble when ORC, Cdc6 and Cdt1
- geminin: levels 0-1. Logical rule: Geminin is present when transcribed by E2F1 and not targeted for degradation by APC/ CCh1 or APC/Cdc20.  Regulatory inputs: Geminin is a direct transcriptional target of E2F1 [1]. Geminin is a target of APC/CCdh1 ubiquitin ligase [2]. Geminin is a target of APC/CCdc20 at the metaphase/anaphase transition [3]. Geminin is a target of APC/CCdc20 at the metaphase/anaphase transition [3].
- CyclinA_mRNA: levels 0-1. Logical rule: In non-apoptotic cells Cyclin A is transcribed by E2F1 in the absence of active RB or by FoxM1.  Regulatory inputs: The link from Caspase-activated DNAase (CAD) to Cyclin A mRNA ensures that apoptotic cells settle into a G0-like attractor regardless of their initial state. The rationale for this is that no mRNA synthesis can be maintained if DNA is fragmented (we only use these links from CAD if needed). Cyclin A is transcriptionally activated by E2F factors [1]. Active RB blocks E2F1’s ability to transcribe Cyclin A [2]. Depletion of FoxM1 results in reduced Cyclin A2 expression